Abl2 (MGI:MGI:87860)
GO-CAM causal activity model. Organism: Mus musculus.

Annotated activities:
- Abl2 acts causally upstream of or within phospholipase C-activating G protein-coupled receptor signaling pathway [GO_REF:0000008]
- Abl2 acts causally upstream of or within positive regulation of cytosolic calcium ion concentration [GO_REF:0000008]
- Abl2 acts causally upstream of or within intracellular protein localization (occurs in hippocampal neuron; primary input Cttn) [PMID 23365224]
- Abl2 acts causally upstream of or within positive regulation of neuron projection development [PMID 15084284]
- Abl2 acts causally upstream of or within phagocytosis (occurs in macrophage) [PMID 22665498]
- Abl2 acts causally upstream of or within neuron remodeling [PMID 19805386]
- Abl2 acts causally upstream of or within actin filament organization [PMID 11752434]
- Abl2 acts causally upstream of or within negative regulation of endothelial cell apoptotic process [PMID 23840065]
- Abl2 acts causally upstream of or within multicellular organism growth [PMID 9883720]
- Abl2 acts causally upstream of or within positive regulation of Wnt signaling pathway, planar cell polarity pathway [PMID 20837657]
- Abl2 acts causally upstream of or within negative regulation of cell-cell adhesion [PMID 24367707]
- Abl2 acts causally upstream of or within positive regulation of ERK1 and ERK2 cascade [PMID 18827006]
- Abl2 acts causally upstream of or within reproductive process [PMID 9883720]
- Abl2 acts causally upstream of or within substrate-dependent cell migration, cell extension (occurs in fibroblast) [PMID 19414610]
- Abl2 acts causally upstream of or within negative regulation of Rho protein signal transduction [PMID 22357865]
- Abl2 acts causally upstream of or within actin filament bundle assembly [PMID 11752434]
- Abl2 acts causally upstream of or within dendritic spine maintenance (occurs in hippocampal neuron) [PMID 23365224]
- Abl2 acts causally upstream of or within platelet-derived growth factor receptor signaling pathway [PMID 18827006]
- Abl2 acts causally upstream of or within visual learning [PMID 22357865]
- Abl2 acts causally upstream of or within dendrite morphogenesis (occurs in hippocampal neuron) [PMID 22357865]
- Abl2 acts causally upstream of or within positive regulation of canonical NF-kappaB signal transduction (occurs in T cell) [PMID 18025176]
- Abl2 acts causally upstream of or within neuromuscular process controlling balance [PMID 20980600]
- Abl2 acts causally upstream of or within positive regulation of interleukin-2 production (occurs in T cell) [PMID 18025176]
- Abl2 acts causally upstream of or within neuroepithelial cell differentiation [PMID 9883720]
- Abl2 acts causally upstream of or within positive regulation of type II interferon production (occurs in T cell) [PMID 18025176]
- Abl2 acts causally upstream of or within positive regulation of protein binding [PMID 15084284]
- Abl2 acts causally upstream of or within adult walking behavior [PMID 9883720]
- Abl2 acts causally upstream of or within regulation of extracellular matrix organization (occurs in cerebellum) [PMID 20980600]
- Abl2 acts causally upstream of or within alpha-beta T cell differentiation (results in acquisition of features of DN4 thymocyte) [PMID 18025176]
- Abl2 acts causally upstream of or within post-embryonic development [PMID 9883720]
- Abl2 acts causally upstream of or within cerebellum morphogenesis [PMID 20980600]
- Abl2 acts causally upstream of or within aggressive behavior [PMID 9883720]
- Abl2 acts causally upstream of or within exploration behavior [PMID 23595732]
- Abl2 acts causally upstream of or within neuron differentiation [PMID 9883720]
- Abl2 acts causally upstream of or within auditory behavior [PMID 9883720]
- Abl2 acts causally upstream of or within circulatory system development [PMID 9883720]
- Abl2 acts causally upstream of or within actin cytoskeleton organization [PMID 9883720]
- Abl2 acts causally upstream of or within learning [PMID 19805386]
- Abl2 acts causally upstream of or within negative regulation of Rho protein signal transduction (occurs in hippocampal neuron) [PMID 23595732]
- Abl2 acts causally upstream of or within Bergmann glial cell differentiation (occurs in cerebellum) [PMID 20980600]
- Abl2 acts causally upstream of or within neural tube closure [PMID 9883720]
- Abl2 acts causally upstream of or within epidermal growth factor receptor signaling pathway [PMID 18827006]
- Abl2 has protein binding; input Itgb1 [PMID 22357865]
- Abl2 has protein binding; input Cttn [PMID 19414610]
- Abl2 has protein tyrosine kinase activity; input Dvl2 [PMID 20837657]
- Abl2 has protein tyrosine kinase activity; input Arhgap35 [PMID 15084284]
- Abl2 has protein tyrosine kinase activity; input Syk; occurs in macrophage [PMID 23100514]
- Abl2 has protein tyrosine kinase activity; input Cttn [PMID 19414610]
- Abl2 has protein tyrosine kinase activity; input Ptpn11 [PMID 18827006]
- Abl2 has protein tyrosine kinase activity; input Dvl3 [PMID 20837657]
- Abl2 has protein tyrosine kinase activity; input Arhgap35; occurs in brain [PMID 15084284]
Other statements:
- Abl2 (located in actin cytoskeleton) [PMID 11752434]
- Abl2 (located in cytoplasmic vesicle) [PMID 10995551]
- Abl2 (located in dendritic spine (part of hippocampal neuron)) [PMID 23365224]
- Abl2 (located in lamellipodium (part of fibroblast)) [PMID 19414610]
- Abl2 (located in phagocytic cup (part of macrophage)) [PMID 23100514]